Pathway: isopentenyl diphosphate biosynthesis via DXP pathway
Organism: Pseudomonas aeruginosa (strain ATCC 15692 / DSM 22644 / CIP 104116 / JCM 14847 / LMG 12228 / 1C / PRS 101 / PAO1)

Class: Isoprenoid biosynthesis

Sub-pathway: isopentenyl diphosphate from 1-deoxy-D-xylulose 5-phosphate
Step 1 of 6: 1-deoxy-D-xylulose 5-phosphate reductoisomerase, gene dxr (PA3650), UniProt Q9KGU6, EC 1.1.1.267
  1-deoxy-D-xylulose 5-phosphate + NADPH + H(+) => 2-C-methyl-D-erythritol 4-phosphate + NADP(+) [RHEA:13717]
  Cofactors: Mg(2+), Mn(2+)
  Regulation: Inhibited by fosmidomycin and 3-(N-acetyl-N-hydroxyamino)-propylphosphonic acid (FR-900098).
  Function: Catalyzes the NADPH-dependent rearrangement and reduction of 1-deoxy-D-xylulose-5-phosphate (DXP) to 2-C-methyl-D-erythritol 4-phosphate (MEP).
  Evidence for the pathway: by sequence model
Step 2 of 6: 2-C-methyl-D-erythritol 4-phosphate cytidylyltransferase, gene ispD (PA3633), UniProt P57707, EC 2.7.7.60
  2-C-methyl-D-erythritol 4-phosphate + CTP + H(+) = 4-CDP-2-C-methyl-D-erythritol + diphosphate [RHEA:13429]
  Evidence for the pathway: by sequence model
Step 3 of 6: 4-diphosphocytidyl-2-C-methyl-D-erythritol kinase, gene ispE (PA4669), UniProt P42805, EC 2.7.1.148
  4-CDP-2-C-methyl-D-erythritol + ATP = 4-CDP-2-C-methyl-D-erythritol 2-phosphate + ADP + H(+) [RHEA:18437]
  Function: Catalyzes the phosphorylation of the position 2 hydroxy group of 4-diphosphocytidyl-2C-methyl-D-erythritol.
  Evidence for the pathway: by sequence model
Step 4 of 6: 2-C-methyl-D-erythritol 2,4-cyclodiphosphate synthase, gene ispF (PA3627), UniProt P57708, EC 4.6.1.12
  4-CDP-2-C-methyl-D-erythritol 2-phosphate = 2-C-methyl-D-erythritol 2,4-cyclic diphosphate + CMP [RHEA:23864]
  Cofactors: a divalent metal cation
  Function: Involved in the biosynthesis of isopentenyl diphosphate (IPP) and dimethylallyl diphosphate (DMAPP), two major building blocks of isoprenoid compounds. Catalyzes the conversion of 4-diphosphocytidyl-2-C-methyl-D-erythritol 2-phosphate (CDP-ME2P) to 2-C-methyl-D-erythritol 2,4-cyclodiphosphate (ME-CPP) with a corresponding release of cytidine 5-monophosphate (CMP).
  Evidence for the pathway: by sequence model
Step 5 of 6: 4-hydroxy-3-methylbut-2-en-1-yl diphosphate synthase (flavodoxin), gene ispG (PA3803), UniProt Q9HXJ4, EC 1.17.7.3
  (2E)-4-hydroxy-3-methylbut-2-enyl diphosphate + oxidized [flavodoxin] + H2O + 2 H(+) = 2-C-methyl-D-erythritol 2,4-cyclic diphosphate + reduced [flavodoxin] [RHEA:43604]
  Cofactors: [4Fe-4S] cluster
  Evidence for the pathway: by sequence model
Step 6 of 6: 4-hydroxy-3-methylbut-2-enyl diphosphate reductase, gene ispH (PA4557), UniProt Q9HVM7, EC 1.17.7.4
  isopentenyl diphosphate + 2 oxidized [2Fe-2S]-[ferredoxin] + H2O = (2E)-4-hydroxy-3-methylbut-2-enyl diphosphate + 2 reduced [2Fe-2S]-[ferredoxin] + 2 H(+) [RHEA:24488]
  dimethylallyl diphosphate + 2 oxidized [2Fe-2S]-[ferredoxin] + H2O = (2E)-4-hydroxy-3-methylbut-2-enyl diphosphate + 2 reduced [2Fe-2S]-[ferredoxin] + 2 H(+) [RHEA:24825]
  Cofactors: [4Fe-4S] cluster
  Function: Catalyzes the conversion of 1-hydroxy-2-methyl-2-(E)-butenyl 4-diphosphate (HMBPP) into a mixture of isopentenyl diphosphate (IPP) and dimethylallyl diphosphate (DMAPP). Acts in the terminal step of the DOXP/MEP pathway for isoprenoid precursor biosynthesis.
  Evidence for the pathway: by sequence model
